Candidate Homo sapiens genes, from OCR of the figure and alias matching: ACE, CNN1, ACE2

Caption: Schematic diagram illustrating the signaling pathway through which α‐MG influences hypertension, hypertension‐associated vascular remodeling, and changes in uric acid levels. , increase; , decrease
Paper: α‐Mangostin Attenuates Blood Pressure and Reverses Vascular Remodeling by Balancing ACE/AT1R and ACE2/Ang‐(1–7)/MasR Axes in Ang II‐Infused Hypertensive Mice. Qi‐Qi Xue, et al. Phytother Res. 2024 Oct 16;38(12). PMC11634819, F8
Pathway figure: Schematic diagram illustrating the signaling pathway through which A‐MG influences hypertension, hypertension‐associated vascular remodeling, and changes in uric acid levels
